Saturated fatty acid beta oxidation (peroxisome) (Dmel)
Organism: Drosophila melanogaster
Type: Gene Ontology causal activity model
Gene products: Acox1, CG17597, Mfe2, ScpX

Activities:
1. acetyl-CoA C-acyltransferase activity, enabled by ScpX [GO_REF:0000024]
   3-oxoacyl-CoA(4-) (located in peroxisome) => 3-substituted propionyl-CoA(4-) (located in peroxisome) + acetyl-CoA(4-) (located in peroxisome) [GO_REF:0000024]
   occurs in: peroxisome [GO_REF:0000024]
   part of: fatty acid beta-oxidation [GO_REF:0000024]

2. acetyl-CoA C-acyltransferase activity, enabled by CG17597 [GO_REF:0000024]
   3-oxoacyl-CoA(4-) (located in peroxisome) => 3-substituted propionyl-CoA(4-) (located in peroxisome) + acetyl-CoA(4-) (located in peroxisome) [GO_REF:0000024]
   occurs in: peroxisome [PMID 22758915]
   part of: fatty acid beta-oxidation [GO_REF:0000024]

3. acyl-CoA oxidase activity, enabled by Acox1 [PMID 32169171]
   3-substituted propionyl-CoA(4-) (located in peroxisome) => 2,3-trans-enoyl CoA(4-) (located in peroxisome) [PMID 32169171]
   occurs in: peroxisome [PMID 22758915]
   part of: fatty acid beta-oxidation [PMID 32169171]

4. (2E)-enoyl-CoA hydratase activity, enabled by Mfe2 [PMID 21320074]
   2,3-trans-enoyl CoA(4-) (located in peroxisome) => (S)-3-hydroxyacyl-CoA(4-) (located in peroxisome) [PMID 21320074]
   occurs in: peroxisome [PMID 21320074]
   part of: fatty acid beta-oxidation [PMID 21320074]

5. (3R)-3-hydroxyacyl-CoA dehydrogenase (NAD+) activity, enabled by Mfe2 [PMID 21320074]
   (S)-3-hydroxyacyl-CoA(4-) (located in peroxisome) => 3-oxoacyl-CoA(4-) (located in peroxisome) [PMID 21320074]
   occurs in: peroxisome [PMID 21320074]
   part of: fatty acid beta-oxidation [PMID 21320074]